Reaction: 1-phosphatidyl-1D-myo-inositol-3,5-bisphosphate 3-phosphohydrolase
KEGG reaction R10928

## Equation
1-Phosphatidyl-1D-myo-inositol 3,5-bisphosphate + H2O <=> 1-Phosphatidyl-1D-myo-inositol 5-phosphate + Orthophosphate

## Compounds
  H2O (C00001, H2O)
  Orthophosphate (C00009, H3PO4)
  1-Phosphatidyl-1D-myo-inositol 3,5-bisphosphate (C11556, C11H19O19P3R2)
  1-Phosphatidyl-1D-myo-inositol 5-phosphate (C11557, C11H18O16P2R2)

## Substrate-product pairs
  1-Phosphatidyl-1D-myo-inositol 3,5-bisphosphate / 1-Phosphatidyl-1D-myo-inositol 5-phosphate (RC00078)

## Pathways
  Inositol phosphate metabolism (map00562)
  Metabolic pathways (map01100)

## Enzymes
  phosphatidylinositol-3,5-bisphosphate 3-phosphatase (EC 3.1.3.95)

## Orthologs
  myotubularin (MTM1, K01108): human MTM1
  myotubularin-related protein 1/2 (MTMR1_2, K18081): human MTMR1, MTMR2; Arabidopsis MTM1, MTM2
  myotubularin-related protein 3/4 (MTMR3_4, ZFYVE10_11, K18082): human MTMR3, MTMR4
  myotubularin-related protein 6/7/8 (MTMR6_7_8, K18083): human MTMR8, MTMR6, MTMR7; budding yeast YMR1
  myotubularin-related protein 14 (MTMR14, K18086): human MTMR14
